Organism: Brucella ovis (strain ATCC 25840 / 63/290 / NCTC 10512)

Sub-pathway: (R)-lactate from methylglyoxal
Step 2 of 2: Hydroxyacylglutathione hydrolase, gene gloB (BOV_1863), UniProt A5VSR1, EC 3.1.2.6
  an S-(2-hydroxyacyl)glutathione + H2O = a 2-hydroxy carboxylate + glutathione + H(+) [RHEA:21864]
  Cofactors: Zn(2+)
  Evidence for the pathway: by sequence model

Pathway: methylglyoxal degradation (secondary metabolite metabolism) in Brucella ovis (strain ATCC 25840 / 63/290 / NCTC 10512).
